Pathway figure: ANO6 promotes pancreatic cancer metastasis through the ERK signaling pathway
Paper: Multiple roles of ANO6 in tumors, molecular mechanism and its potential therapeutic value. Ao Chen, et al. Biochem Biophys Rep. 2025 Dec;44(NA). PMC12510063, F4
Automatic matches of the figure's words to Homo sapiens gene names (unchecked): CCL21, CCR7, ANO6

Caption: ANO6 promotes pancreatic cancer metastasis through the ERK signaling pathway. Pancreatic cancer cells autocrine CCL21, which binds to the CCR7 receptor and activates ANO6 expression through the ERK signaling pathway, promoting the metastasis of pancreatic cancer cells
